Organism: Homo sapiens

Ligands in cell-cell communication lists:
- (-)-Morphine: listed by MetaLinksDB; metabolite binding; score 382
- 2-Arachidonyl Glycerol ether: listed by MetaLinksDB; metabolite binding; score 265; score 205
- Acetaldehyde: listed by MetaLinksDB; metabolite binding; score 322
- Adenosine: listed by MetaLinksDB; metabolite binding; score 237
- Alfentanil: listed by MetaLinksDB; metabolite binding; score 273
- Amitriptyline: listed by MetaLinksDB; metabolite binding; score 286
- Amoxapine: listed by MetaLinksDB; metabolite binding; score 214
- Amphetamine: listed by MetaLinksDB; metabolite binding; score 344
- Anandamide: listed by MetaLinksDB; metabolite binding; score 211
- Carvedilol: listed by MetaLinksDB; metabolite binding; score 274
- Chlorpromazine: listed by MetaLinksDB; metabolite binding; score 267
- Ciprofloxacin: listed by MetaLinksDB; metabolite binding; score 282
- Clenbuterol: listed by MetaLinksDB; metabolite binding; score 276
- Cyclohexylamine: listed by MetaLinksDB; metabolite binding; score 307
- D-Mannose: listed by MetaLinksDB; metabolite binding; score 322
- Desipramine: listed by MetaLinksDB; metabolite binding; score 280
- Dopamine: listed by MetaLinksDB; metabolite binding; score 354; score 355
- Glycine: listed by MetaLinksDB; metabolite binding; score 283
- Histamine: listed by MetaLinksDB; metabolite binding; score 374; metabolite activation
- Norepinephrine: listed by MetaLinksDB; metabolite binding; score 249
- Nortriptyline: listed by MetaLinksDB; metabolite binding; score 286
- Oxymetazoline: listed by MetaLinksDB; metabolite binding; score 270
- PA(16:0/16:0): listed by MetaLinksDB; metabolite binding; score 322
- PE(16:0/16:0): listed by MetaLinksDB; metabolite binding; score 322
- Palmitic acid: listed by MetaLinksDB; metabolite binding; score 467; metabolite activation
- Polyoxyethylene 40 monostearate: listed by MetaLinksDB; metabolite binding; score 287
- Prazosin: listed by MetaLinksDB; metabolite binding; score 366
- Prostaglandin E1: listed by MetaLinksDB; metabolite binding; score 271
- Prostaglandin E2: listed by MetaLinksDB; metabolite binding; score 309
- Retinal: listed by MetaLinksDB; metabolite binding; score 322
- Serotonin: listed by MetaLinksDB; metabolite binding; score 310
- Tamsulosin: listed by MetaLinksDB; metabolite binding; score 325
- Thioproperazine: listed by MetaLinksDB; metabolite binding; score 275
- Thymidine: listed by MetaLinksDB; metabolite binding; score 205
- Trazodone: listed by MetaLinksDB; metabolite binding; score 209
- Trehalose: listed by MetaLinksDB; metabolite binding; score 322
- Valsartan: listed by MetaLinksDB; metabolite binding; score 417; metabolite activation
- beta-Ionone: listed by MetaLinksDB; metabolite binding; score 322

Receptor: GPR88
Protein name: G protein-coupled receptor 88